A pathway in Homo sapiens.

Interactions:
- [hypoxia] leads to mitochondria
- [hypoxia] inhibits PHD
- mitochondria leads to ROS
- ROS inhibits PHD
- PHD is converted to HIF2-alpha
- HIF2-alpha leads to HIF2-alpha
- HIF2-alpha leads to Proteosome
- ROBO1 leads to SLIT2
- SLIT2 leads to CDC42
- SLIT2 inhibits Ras (KRAS)
- CDC42 leads to RAC1
- RAC1 leads to lamellopodia and filopodia
- RAC1 leads to MAP3K7
- lamellopodia and filopodia leads to migration
- MAP3K7 leads to MAP2K4
- MAP3K7 leads to MAP2K6
- MAP2K4 leads to MAPK8 [nucleus]
- MAPK8 [nucleus] leads to ATF2 [nucleus]
- MAP2K6 leads to MAPK14
- MAPK14 leads to ATF2 [nucleus]
- Ras (KRAS) leads to RAC1
- Ras (KRAS) leads to RAF1
- RAF1 leads to MAP2K1
- MAP2K1 leads to ERK 1/2 MAPK
- ERK 1/2 MAPK leads to ELK1 [nucleus]
- ROBO4 leads to SLIT2
- TK leads to Ras
- Ras inhibits PHD
- OH -- HIF2-alpha
- HIF2-alpha stimulates HIF2-alpha
- HIF2-alpha leads to transcription of angiogenesis-related genes
- transcription of angiogenesis-related genes leads to FGF1
- transcription of angiogenesis-related genes leads to VEGFA
- transcription of angiogenesis-related genes leads to ANGPT1
- FGF1 leads to FGFR1
- FGFR1 leads to CRK
- FGFR1 leads to SHC1
- FGFR1 leads to PLCG1
- CRK leads to FRS2
- CRK leads to PTPN11
- FRS2 leads to GRB2
- GRB2 leads to SOS1
- SOS1 leads to Ras (KRAS)
- PTPN11 leads to GRB2
- SHC1 binds GRB2
- PLCG1 leads to PIP2
- PIP2 leads to DAG1
- PIP2 leads to IP2
- DAG1 binds PRKCA
- PRKCA leads to PLA2G1B
- PRKCA leads to PLD
- PRKCA binds RAF1
- IP2 is converted to endoplasmic reticulum
- endoplasmic reticulum leads to Ca2+
- Ca2+ leads to PRKCA
- VEGFA leads to Stem Cell
- VEGFA leads to KDR
- Stem Cell leads to VEGFA
- KDR leads to RAS (KRAS)
- KDR leads to SHB
- RAS (KRAS) leads to RAF1
- MAP2K1 leads to MAPK1
- MAPK1 leads to survival
- MAPK1 leads to proliferation
- SHB leads to SRC
- SHB leads to PI3K
- SRC leads to FAK (PTK2B)
- SRC leads to Integrins
- FAK (PTK2B) leads to PXN
- FAK (PTK2B) leads to MMPs (MMP2)
- FAK (PTK2B) leads to Integrins
- FAK (PTK2B) leads to migration
- PXN leads to RAS (KRAS)
- Integrins leads to RAF1
- PI3K leads to PIP3
- PI3K leads to Integrins
- PIP3 leads to AKT1
- PIP3 leads to IQGAP1
- AKT1 leads to Integrins
- AKT1 leads to NOS3
- AKT1 leads to BAD
- NOS3 leads to NO
- NO leads to permeability
- BAD leads to survival
- IQGAP1 leads to NADPH oxidase 2
- NADPH oxidase 2 leads to migration
- ANGPT1 leads to TEK
- TEK leads to PTPN11 [MT-MMP]
- TEK leads to DOK2 [MT-MMP]
- TEK leads to GRB2 [MT-MMP]
- TEK leads to GRB7 [MT-MMP]
- TEK leads to GRB14 [MT-MMP]
- DOK2 [MT-MMP] leads to NCK1 [MT-MMP]
- DOK2 [MT-MMP] leads to Ras GAP [MT-MMP]
- DOK2 [MT-MMP] leads to CRK [MT-MMP]
- NCK1 [MT-MMP] leads to PAK1 [MT-MMP]
- PAK1 [MT-MMP] leads to migration
- Ras GAP [MT-MMP] leads to migration
- CRK [MT-MMP] leads to migration
- GRB2 [MT-MMP] binds STAT5 [MT-MMP]
- GRB2 [MT-MMP] binds STAT3 [MT-MMP]
- GRB2 [MT-MMP] leads to BMX [MT-MMP]
- GRB2 [MT-MMP] leads to PIK3CD [MT-MMP]
- PIK3CD [MT-MMP] leads to FAK [MT-MMP]
- PIK3CD [MT-MMP] leads to AKT1 [MT-MMP]
- FAK [MT-MMP] leads to migration
- AKT1 [MT-MMP] leads to survival
- GRB7 [MT-MMP] leads to PIK3CD [MT-MMP]
- NOX4 leads to ROS
- VHL leads to HIF2-alpha
- pUb -- HIF2-alpha
- MMP12 inhibits urokinase-plasminogen activator
- urokinase-plasminogen activator leads to angiogenesis
- cell -- FRS2
- SEMA4A leads to PLXND1
- PLXND1 inhibits KDR
- SEMA3A inhibits NRP1
- NRP1 inhibits KDR
- Stem Cell leads to MMP9
- Stem Cell leads to MMP2
- MMP9 leads to breakdown of extracellular tissue like collagen
- breakdown of extracellular tissue like collagen leads to angiogenesis
- MMP2 leads to breakdown of extracellular tissue like collagen
- MMP2 leads to MMP14 [MT-MMP]
- TIMP2 leads to MMP2
- TIMP4 inhibits MMP2
- TIMP4 leads to MMP14 [MT-MMP]
- Stem Cell leads to ANGPT1
- PLC-gamma (PLCG1) leads to CDC42
- PLC-gamma (PLCG1) leads to DAG1
- CDC42 leads to WASP
- CDC42 leads to MAPK11
- WASP leads to lamellopodia and filopodia
- MAPK11 inhibits MAPK1
- MAPK11 inhibits survival
- MAPK11 leads to permeability
- DAG1 leads to PRKCA
- PRKCA leads to NOS3
- PRKCA leads to MAP2K1
- Thrombin (F2) leads to APC
- Thrombin (F2) leads to MMP14 [MT-MMP]
- APC leads to MMP2
- Dia1 leads to IQGAP1
- PIP2 leads to IP3
- PIP2 is converted to PIP3
- IP3 leads to endoplasmic reticulum
- MTOR leads to PDPK1
- PDPK1 leads to AKT1
- SLIT2 inhibits AKT1
- SLIT2 inhibits PDPK1

Genes and proteins (67): ROBO1, PRKCA, MAPK8, MMP2, F2, WAS, GRB2, Dia1, DAG1, CDC42, PDPK1, NRP1, AKT1, NCK1, MAPK14, CRK, APC, PTPN11, SOS1, MTOR, PLCG1, PIK3CD, RAC1, IQGAP1, ROBO4, MAP2K1, RAF1, MMP9, PAK1, MMP12, ATF2, PTK2B, PLXND1, STAT3, FRS2, PXN, MAP2K6, MAP2K4, ELK1, MAP3K7, SRC, VEGFA, TEK, KRAS, MAPK11, SHC1, MAPK1, FGF1, SEMA4A, VHL, SEMA3A, TIMP4, SLIT2, ANGPT1, BAD, TIMP2, DOK2, BMX, SHB, NOX4, PLA2G1B, GRB14, KDR, FGFR1, NOS3, MMP14, GRB7

Metabolites: OH, PIP2 (HMDB0010032), NO, pUb

Pathway name: Angiogenesis overview
Organism: Homo sapiens. WikiPathways WP1993.
Classified as: growth factor signaling pathway

Overview of processes involved in the development of angiogenesis in humans.

Linked pathways: hypoxia
Diagram labels: eloC; eloB; Label; Ca2+ release; MT-MMP